Organism: Shewanella sp. (strain W3-18-1)

Sub-pathway: glycine from L-serine
Step 1 of 1: Serine hydroxymethyltransferase, gene glyA (Sputw3181_1232), UniProt A1RHD0, EC 2.1.2.1
  (6R)-5,10-methylene-5,6,7,8-tetrahydrofolate + glycine + H2O = (6S)-5,6,7,8-tetrahydrofolate + L-serine [RHEA:15481]
  Cofactors: pyridoxal 5'-phosphate
  Location: Cytoplasm
  Evidence for the pathway: by sequence model

Pathway: glycine biosynthesis (amino-acid biosynthesis) in Shewanella sp. (strain W3-18-1).
